WSB2: pathway-derived functional interactions
Reactome functional interaction network. Organism: Homo sapiens.

WSB2 is acted on by [catalysis] COPS2, COPS3, COPS4, COPS5, COPS6, COPS7A, COPS7B, COPS8, GPS1.
WSB2 is functionally linked, without direction, to [same complex, shared input] CAND1, CCDC22, COMMD1, DCUN1D1, NEDD8, UBE2F.
WSB2 is functionally linked, without direction, to [same complex] CUL5, ELOB, ELOC, RNF7.